MNXR166570: reaction in the MetaNetX namespace

Reaction: nitrite + menaquinone-8 + H2O = menaquinol-8 + nitrate
Mass and charge balanced.

The same reaction in each source database:
- Rhea 29131: menaquinol-8 + nitrate = menaquinone-8 + nitrite + H2O
